Pathway figure: Proof of Concept: A review on how network and systems biology approaches aid in the discovery of potent anticancer drug combinations
Paper: Proof of Concept: A review on how network and systems biology approaches aid in the discovery of potent anticancer drug combinations. Asfar S. Azmi, et al. Mol Cancer Ther. ;9(12):3137-3144. PMC3058926
Automatic matches of the figure's words to Homo sapiens gene names (unchecked): NBEA, CETN3, CITED2, TXNIP, SGK1, IFNGR1, XRCC4, SCD, GPX2, LPIN1, SAA1, CLDN1, SERPINA3, HNF4A, OSMR, COPB1, DUSP3, S100A9, CTNNB1, PINK1, RAP1GAP, CYP4F3

Caption: [A & B] Pathway network modeling of MI-219 treated at 16 and 32 hrs showing down-regulation of HNF4α and related network genes; [C] Pathway network modeling of combination treatment showing down-regulation of HNF4α target genes. Red (Genes that are up-regulated); Green (Genes that are down-regulated); [D] Gene expression profile of 48 healthy tissues and 68 cancer types reveals HNF4α high expression specific to pancreatic tumors.
